butyrolactone IIa biosynthetic gene cluster (FunBGCs FBGC00405)

Organism: Aspergillus terreus NIH2624
Core enzymes: NRPS-like

Genes, in cluster order
- btyA (ATEG_02815; EAU36089.1): NRPS-like enzyme BtyA

References: PMID 23841722, doi:10.1021/ol401384v